Organism: Homo sapiens

Complexes listed under this subunit:
- [this subunit], NCF2 [PDB; PDB:1k4u]
- [this subunit] x2, NCF4 x2 [PDB; PDB:1w70]
- [this subunit] x3 [PDB; PDB:1ov3, PDB:1o7k]
- CYBA, [this subunit] [PDB; PDB:1wlp, PDB:7yxw]
- NADPH oxidase complex: CYBB, CYBA, [this subunit], NCF2, NCF4, NOXA1, NOXO1, NOX3, NOX1 [Compleat; PMID 8280052, 3305576, 12716910, 1763037, 7938008, 16636067]
- Phagocyte NADPH oxidase complex, RAC3 variant: CYBB, CYBA, [this subunit], NCF2, RAC3, NCF4 [ComplexPortal; PMID 16326715, 14755292, 27048830, 24598074; PDB:1OEY, PDB:1w70, PDB:1E96, PDB:1wlp]
- Phagocyte NADPH oxidase complex, RAC2 variant: CYBB, CYBA, [this subunit], RAC2, NCF2, NCF4 [ComplexPortal; PMID 16326715, 14755292, 27048830, 24598074; PDB:1OEY, PDB:1w70, PDB:1E96, PDB:1wlp]

Subunit: NCF1